Pathway: 1-deoxy-D-xylulose 5-phosphate biosynthesis
Organism: Bordetella pertussis (strain Tohama I / ATCC BAA-589 / NCTC 13251)

Class: Metabolic intermediate biosynthesis

Sub-pathway: 1-deoxy-D-xylulose 5-phosphate from D-glyceraldehyde 3-phosphate and pyruvate
Step 1 of 1: 1-deoxy-D-xylulose-5-phosphate synthase, gene dxs (BP2798), UniProt Q7VV87, EC 2.2.1.7
  D-glyceraldehyde 3-phosphate + pyruvate + H(+) = 1-deoxy-D-xylulose 5-phosphate + CO2 [RHEA:12605]
  Cofactors: Mg(2+), thiamine diphosphate
  Function: Catalyzes the acyloin condensation reaction between C atoms 2 and 3 of pyruvate and glyceraldehyde 3-phosphate to yield 1-deoxy-D-xylulose-5-phosphate (DXP).
  Evidence for the pathway: by sequence model
